MNXR165070: ferric-chelate reductase [NAD(P)H]

Reaction: 2 Fe(2+) + NAD(P) + 2 a siderophore = NAD(P)H + 2 a reduced cytochrome cL
Not balanced or not checked.
EC numbers: 1.16.1.10 (ferric-chelate reductase [NAD(P)H])

The same reaction in each source database:
- MetaCyc RXN-20766: 2 a siderophore + NAD(P)+ + 2 Fe2+ <= 2 a siderophore-bound Fe(III) + NAD(P)H + H+
